putrescine N-hydroxycinnamoyltransferase
Rhea reaction RHEA:12436

Enzyme classification: EC 2.3.1.138, putrescine N-hydroxycinnamoyltransferase
Equation: (E)-caffeoyl-CoA + putrescine = N-caffeoylputrescine + CoA + H(+)
Left side:
- (E)-caffeoyl-CoA [trans-caffeoyl-CoA(4−)]: CHEBI:87136; formula C30H38N7O19P3S, charge -4; SMILES CC(C)(COP(=O)([O-])OP(=O)([O-])OC[C@H]1O[C@@H](n2cnc3c(N)ncnc32)[C@H](O)[C@@H]1OP(=O)([O-])[O-])[C@@H](O)C(=O)NCCC(=O)NCCSC(=O)/C=C/c1ccc(O)c(O)c1
- putrescine [1,4-butanediammonium]: CHEBI:326268; formula C4H14N2, charge 2; SMILES [NH3+]CCCC[NH3+]
Right side:
- N-caffeoylputrescine [N-caffeoylputrescinium(1+)]: CHEBI:58138; formula C13H19N2O3, charge 1; SMILES [NH3+]CCCCNC(=O)/C=C/c1ccc(O)c(O)c1
- CoA [coenzyme A(4−)]: CHEBI:57287; formula C21H32N7O16P3S, charge -4; SMILES CC(C)(COP(=O)([O-])OP(=O)([O-])OC[C@H]1O[C@@H](n2cnc3c(N)ncnc32)[C@H](O)[C@@H]1OP(=O)([O-])[O-])[C@@H](O)C(=O)NCCC(=O)NCCS
- H(+) [hydron]: CHEBI:15378; formula H, charge 1; SMILES [H+]
Reaction SMILES (left to right): CC(C)(COP(=O)([O-])OP(=O)([O-])OC[C@H]1O[C@@H](N2C=NC3=C2N=CN=C3N)[C@H](O)[C@@H]1OP(=O)([O-])[O-])[C@@H](O)C(=O)NCCC(=O)NCCSC(=O)/C=C/C1=CC(O)=C(O)C=C1.[NH3+]CCCC[NH3+]>>[NH3+]CCCCNC(=O)/C=C/C1=CC(O)=C(O)C=C1.CC(C)(COP(=O)([O-])OP(=O)([O-])OC[C@H]1O[C@@H](N2C=NC3=C2N=CN=C3N)[C@H](O)[C@@H]1OP(=O)([O-])[O-])[C@@H](O)C(=O)NCCC(=O)NCCS.[H+]
Status: approved, chemically balanced.
Gene Ontology function: GO:0047174 putrescine N-hydroxycinnamoyltransferase activity
Cross-references: MetaCyc 2.3.1.138-RXN; KEGG R01944
Comment: Published in: Negrel, J. The biosynthesis of cinnamoylputrescines in callus-tissue cultures of Nicotiana tabacum. Phytochemistry 28 (1989) 477–481.
